Causal activity model. Organism: Saccharomyces cerevisiae S288C.

1. activity of SPC29 [GO_REF:0000015]
   occurs in: central plaque of mitotic spindle pole body [PMID 10339566]
   part of: mitotic spindle pole body duplication [PMID 10330408, PMID 10339566]

Gene products: SPC29

Model: enabled by SPC29 Scer